Pathway: L-methionine biosynthesis via salvage pathway
Organism: Roseiflexus sp. (strain RS-1)

Class: Amino-acid biosynthesis

Sub-pathway: L-methionine from S-methyl-5-thio-alpha-D-ribose 1-phosphate
Step 1 of 6: Methylthioribose-1-phosphate isomerase, gene mtnA (RoseRS_0485), UniProt A5UQK6, EC 5.3.1.23
  5-(methylsulfanyl)-alpha-D-ribose 1-phosphate = 5-(methylsulfanyl)-D-ribulose 1-phosphate [RHEA:19989]
  Evidence for the pathway: by sequence model
